SMARCAL1: innate immunity interactions
Curated in InnateDB. Organism: Homo sapiens.

- BCL6 interacts with SMARCAL1 (physical association; SMARCAL1 dna). chromatin immunoprecipitation assay, germinal center B cell, tonsil, PMID 19965633